EC 2.3.1.22: 2-acylglycerol O-acyltransferase (BRENDA) (part 2 of 3)
Reaction: acyl-CoA + 2-acylglycerol = CoA + diacylglycerol

Holmes, R. Comparative genomics and proteomics of vertebrate diacylglycerol acyltransferase (DGAT), acyl CoA wax alcohol acyltransferase (AWAT) and monoacylglycerol acyltransferase (MGAT) (2010), Comp. Biochem. Physiol. D, 5, 45-54.
Organisms: Danio rerio, Monodelphis domestica
Protein: mogat3b (A2BHM7), B0JZB3, Q5XJR1 (mogat3b (A2BHM7): zebrafish; B0JZB3: zebrafish; Q5XJR1: zebrafish) [Danio rerio]; opossum [Monodelphis domestica]
Natural substrates and products: monoacylglycerol + fatty acyl-CoA -> diacylglycerol + CoA [Monodelphis domestica, Danio rerio]
Function: metabolism (diacylglyceride synthesis, involved in triglyceride and phospholipid synthesis) [Monodelphis domestica, Danio rerio]; physiological function (involved in energy storage (fat digestion and absorption), lipoprotein and membrane formation, intracellular signaling for protein kinase activation) [Monodelphis domestica, Danio rerio]; physiological function (involvid in energy storage (fat digestion and absorption), lipoprotein and membrane formation, intracellular signaling for protein kinase activation) [Danio rerio]
Molecular weight: 35320 Da (predicted from sequence analysis, 4237 bp, 327 amino acids, gene location on chromosome 2) [Monodelphis domestica]; 37710 Da (predicted from sequence analysis, 10577 bp, 334 amino acids, gene location on chromosome 23) [Danio rerio]; 37800 Da (predicted from sequence analysis, 5395 bp, 336 amino acids, gene location on chromosome 5) [Danio rerio]; 38010 Da (predicted from sequence analysis, 23470 bp, 330 amino acids, gene location on chromosome 10) [Danio rerio]; 38390 Da (predicted from sequence analysis, 30645 bp, 334 amino acids, gene location on chromosome 4) [Monodelphis domestica]; 39130 Da (predicted from sequence analysis, 32654 bp, 335 amino acids, gene location on chromosome 7) [Monodelphis domestica]
pI: 8.5 (predicted from sequence analysis) [Danio rerio]; 8.8 (predicted from sequence analysis) [Monodelphis domestica]; 8.9 (predicted from sequence analysis) [Monodelphis domestica]; 9 (predicted from sequence analysis) [Danio rerio]; 9.3 (predicted from sequence analysis) [Danio rerio]; 9.6 (predicted from sequence analysis) [Monodelphis domestica]
Names used: MGAT [Monodelphis domestica, Danio rerio]; MGAT1 [Monodelphis domestica, Danio rerio]; Mgat2 [Monodelphis domestica, Danio rerio]; MGAT3 [Monodelphis domestica, Danio rerio]; MGOT1 [Monodelphis domestica, Danio rerio]; MGOT2 [Monodelphis domestica, Danio rerio]; MGOT3 [Monodelphis domestica, Danio rerio]; MOGAT1 [Monodelphis domestica, Danio rerio]; MOGAT2 [Monodelphis domestica, Danio rerio]; MOGAT3 [Monodelphis domestica, Danio rerio]; monoacylglycerol acyltransferase [Monodelphis domestica, Danio rerio]

Hiramine, Y.; Emoto, H.; Takasuga, S.; Hiramatsu, R. Novel acyl-coenzyme A:monoacylglycerol acyltransferase (MGAT) plays an important role in hepatic triacylglycerol secretion (2010), J. Lipid Res., 51, 1424-1431.
Organisms: Mus musculus
Protein: 7 weeks old male diabetic (db/db) and control (db/m) mice, 7 days adjusted
Natural substrates and products: 2-acyl-sn-glycerol + acetyl-CoA -> diacylglycerol + CoA
Substrates and products: 2-acyl-sn-glycerol + palmitoyl-CoA -> diacylglycerol + CoA (in vitro assay in lysate of transfected CHO cells or of microsome preparation of mouse liver, 2-monoacylglycerol is preferred over 1-monoacylglycerol, 25°C, pH 6.4); no significant production of phosphatidic acid (substrate lysophosphatidic acid), triacylglycerol (diacylglycerol), or cholesterol ester (substrate cholesterol), 25°C, pH 6.4; rac-1-monoacylglycerol + palmitoyl-CoA -> diacylglycerol + CoA (in vitro assay in lysate of transfected CHO cells, 25°C, pH 6.4)
Inhibitors (-): shRNA-adenovirus (short hairpin RNA adenovirus construct to knockdown mouse lysophosphatidylglycerol acyltransferase 1, injected via tail vein)
IC50: for shRNA-adenovirus (infection with 60000000000 particles per animal (dose limit of no effect of control particles) leads to 83% decreased mRNA levels on day 5, 92% decrease on day 16 post-injection, associated with reduces hepatic MGAT and LPGAT activities (pH 6.4, 25°C), slight body weight reduction despite normal food consumption throughout most of the experimental treatment period (only 15% reduction on day 2), reduced serum triacylglycerols and cholesterol but increased total cholesterol accumulation in the liver)
Function: metabolism (significant role in hepatic triacylglycerol synthesis and secretion in diabetic mice (db/db))
Expression: down-regulated (the infection with a short hairpin RNA-adenovirus construct lowers the lysophosphatidylglycerol acyltransferase 1 expression in diabetic (db/db) mice compared to a control virus infection in a dose-dependent manner, causing a marked reduction in serum triacylglycerol and cholesterol levels, and a significant increase in hepatic cholesterol levels); up-regulated (hepatic LPGAT1 expression in diabetic (db/db) mice is 2fold higher than in control (db/m), consistent with 1.5fold higher hepatic monoacylglycerol acyltransferase activity)
Source tissue: heart; intestine; kidney; liver (most highly expressed, used for experiments); skin; thymus
Variants: knockdown of hepatic lysophosphatidylglycerol acyltransferase 1 gene expression in transfected CHO cells by an adenovirus construct of short hairpin RNA (shRNA)
Molecular weight: 43000 Da (sequence analysis, 370 amino acids)
Cloning: PCR-amplification, transfection and expression of CHO cells with FLAG-tagged enzyme cDNA plasmid
Names used: acyl-coenzyme A:monoacylglycerol acyltransferase; LPGAT1 (two splice isoforms); lysophosphatidylglycerol acyltransferase 1; MGAT

Yen, C.L.; Cheong, M.L.; Grueter, C.; Zhou, P.; Moriwaki, J.; Wong, J.S.; Hubbard, B.; Marmor, S.; Farese, R.V. Deficiency of the intestinal enzyme acyl CoA:monoacylglycerol acyltransferase-2 protects mice from metabolic disorders induced by high-fat feeding (2009), Nat. Med., 15, 442-446.
Organisms: Mus musculus
Protein: 129/SvJae and C57BL/6J, treatment starts at an age of 9 weeks
Natural substrates and products: monoacylglycerol + acyl-CoA -> diacylglycerol + CoA
Substrates and products: monoacylglycerol + acyl-CoA -> diacylglycerol + CoA (radioactive monoacylglycerol administration to the lumen of the small intestine)
Function: malfunction (Mogat2 (-/-) mice lack MGAT2 protein and have a greater than 50% decrease in intestinal MGAT activity compared to wild-type mice, they display a normal weight gain and body composition on low-fat diet, with 60% calories from fat knockout mice gain 40% less weight than wild-type mice after 16 weeks, Mogat2 (+/-) mice show an intermediate phenotype, female mice with 60% fat containing diet and males with a 45% fat containing diet also show reduced weight gain, knockout mice show lower fasting insulin concentrations, better glucose tolerance, lower concentrations of total and non-high-density lipoprotein cholesterol in plasma, similar plasma triacylglycerol concentrations as wild-type mice, and less than 5% of wild-type hepatic triacylglycerol content, 7% higher oxygen consumption during active (dark) phase and a higher body temperature (while the mechanism of the increased thermogenisis remains unclear) but similar locomotive activity, similar fat absorption in knockout and wild-type mice, similar fecal fat amounts, fecal mass and energy content, 70% triacylglycerol synthesis in enterocytes compared to wild-type, residual diacylglycerol formation from monoacylglycerol or alternative pathway via breakdown of monoacylglycerol to glycerol and fatty acids and entering into the glycerol-phosphate pathway which is more energy demanding, knockout mice show a reduced rate of fat entering the circulation upon a fat boost, more fat enters the distal intestine, therefore fat entry into the circulation is delayed); metabolism (crucial role in assimilation of dietary fat)
Source tissue: enterocyte (triacylglycerol synthesis); small intestine (absorption of dietary fat and storage in white adipose tissue)
Variants: Mogat2-targeted 129/SvJae embryonic stem cells are generated with a targeting vector designed to replace exon 1 of Mogat2 including the translation-initiating methionine, Mogat2 (-/-) and wild-type are generated from breeding heterozygotes (first backcrossed with C57BL/6J mice)
Application: medicine (enzyme deficiency protects mice from metabolic disorders (obesity, glucose intolerance, hypercholesterolemia, and fatty liver) despite high-fat diet, caloric intake is normal and dietary fat is absorbed fully but entry into the circulation is reduced, enzyme may be useful target to treat obesity and other metabolic diseases associated with excessive fat intake)
Names used: acyl CoA:monoacylglycerol acyltransferase-2; Mgat2

Parthibane, V.; Rajakumari, S.; Venkateshwari, V.; Iyappan, R.; Rajasekharan, R. Oleosin is bifunctional enzyme that has both monoacylglycerol acyltransferase and phospholipase activities (2012), J. Biol. Chem., 287, 1946-1954.
Organisms: Arachis hypogaea
Substrates and products: OLE3 acylates monoacylglycerol; oleoyl-CoA + 1-oleoyl-sn-glycerol -> CoA + 1,2-dioleoyl-sn-glycerol
Function: malfunction (overexpression of the OLE3 gene in Saccharomyces cerevisiae results in an increased accumulation of diacylglycerols and triacylglycerols and decreased phospholipids)
Localisation: microsome (enzyme isolated from microsomal membranes)
Variants: H125A/D130A (no enzymatic activity)
pH optimum: 8 (assay at)
Purification: oleosin-3 exists as part of a 14 S multiprotein complex, functioning as both an MGAT and a phospholipase A2
Names used: OLE3; oleosin 3

Hall, A.M.; Kou, K.; Chen, Z.; Pietka, T.A.; Kumar, M.; Korenblat, K.M.; Lee, K.; Ahn, K.; Fabbrini, E.; Klein, S.; Goodwin, B.; Finck, B.N. Evidence for regulated monoacylglycerol acyltransferase expression and activity in human liver (2012), J. Lipid Res., 53, 990-999.
Organisms: Homo sapiens
Protein: MOGAT2 (Q3SYC2), MOGAT3 (Q86VF5), MOGAT1 (Q96PD6)
Substrates and products: decanoyl-CoA + 2-oleoylglycerol -> ?
Function: malfunction (knockout of MOGAT3 attenuates MGAT activity in a liver-derived cell line)
Expression: down-regulated (marked weight loss following gastric bypass surgery is associated with a significant reduction in MOGAT2 and MOGAT3 expression)
Source tissue: liver (expression of MOGAT2 does not correlate with enzymatic activity); liver (expression of MOGAT3 is correlated with enzymatic activity)
pH optimum: 7.4 (assay at)
Temperature optimum: assay carried out at room temperature
Names used: MGAT; MOGAT1; MOGAT2; MOGAT3

Yue, Y.G.; Chen, Y.Q.; Zhang, Y.; Wang, H.; Qian, Y.W.; Arnold, J.S.; Calley, J.N.; Li, S.D.; Perry, W.L.; Zhang, H.Y.; Konrad, R.J.; Cao, G. The acyl coenzymeA:monoacylglycerol acyltransferase 3 (MGAT3) gene is a pseudogene in mice but encodes a functional enzyme in rats (2011), Lipids, 46, 513-520.
Organisms: Mus musculus, Rattus norvegicus
Protein: MGAT3 gene is a pseudogene in mice [Mus musculus]; MGAT3 gene is a pseudogene in mice but functional in rats [Rattus norvegicus]
Substrates and products: oleoyl-CoA + 1-oleoyl-sn-glycerol -> CoA + 1,2-dioleoyl-sn-glycerol [Rattus norvegicus]
Source tissue: intestine (high level of expression) [Rattus norvegicus]; pancreas (high level of expression) [Rattus norvegicus]
Molecular weight: 36000 Da (SDS-PAGE) [Rattus norvegicus]
pH optimum: 7.4 (assay at) [Rattus norvegicus]
Cloning: MGAT3 in expressed in human embryonic kidney 293 (HEK293) cells [Rattus norvegicus]
Names used: MGAT3 [Mus musculus, Rattus norvegicus]

Vijayaraj, P.; Jashal, C.B.; Vijayakumar, A.; Rani, S.H.; Venkata Rao, D.K.; Rajasekharan, R. A bifunctional enzyme that has both monoacylglycerol acyltransferase and acyl hydrolase activities (2012), Plant Physiol., 160, 667-683.
Organisms: Arachis hypogaea
Protein: MGAT (H9LBH7)
Substrates and products: oleoyl-CoA + 1,2-dioleoyl-sn-glycerol -> ?; oleoyl-CoA + 1-oleoyl-sn-glycerol -> CoA + 1,2-dioleoyl-sn-glycerol (preferred substrate); oleoyl-CoA + 2-oleoyl-sn-glycerol -> ?
KM: 0.00832 mM for oleoyl-CoA (pH and temperature not specified in the publication); 0.01481 mM for 1-oleoyl-sn-glycerol (pH and temperature not specified in the publication)
Function: metabolism (overexpression of the MGAT gene in yeast (Saccharomyces cerevisiae) causes an increase in triacylglycerol accumulation)
pH range: 7-8 (maximum activity)
Temperature optimum: 30 °C
Names used: MGAT (enzyme shows bifunctional activities: monoacylglycerol and lysophosphatidylcholine hydrolytic activities)

Petrie, J.R.; Vanhercke, T.; Shrestha, P.; El Tahchy, A.; White, A.; Zhou, X.R.; Liu, Q.; Mansour, M.P.; Nichols, P.D.; Singh, S.P. Recruiting a new substrate for triacylglycerol synthesis in plants: the monoacylglycerol acyltransferase pathway (2012), PLoS ONE, 7, e35214.
Organisms: Arabidopsis thaliana, Mus musculus
Function: physiological function (heterologous expression of a mouse MGAT acyltransferase in Nicotiana benthamiana significantly increases TAG accumulation in vegetative tissues despite the low levels of endogenous MAG substrate available. In addition, diacylglycerol produced by this acyltransferase can serve as a substrate for both native and coexpressed diacylglycerol acyltransferases) [Mus musculus]; physiological function (heterologous expression of Arabidopsis thaliana GPAT4 acyltransferase in Saccharomyces cerevisiae GPAT mutant can produce monoacylglycerol using oleoyl-CoA as the acyl-donor) [Arabidopsis thaliana]
Source tissue: leaf [Mus musculus, Arabidopsis thaliana]
Cloning: Arabidopsis thaliana GPAT4 acyltransferase is expressed in Saccharomyces cerevisiae GPAT mutant [Arabidopsis thaliana]; mouse MGAT2 acyltransferase is expressed in Nicotiana benthamiana [Mus musculus]
Names used: GPAT4 [Arabidopsis thaliana]; Mgat2 [Mus musculus]

Yu, J.H.; Lee, Y.J.; Kim, H.J.; Choi, H.; Choi, Y.; Seok, J.W.; Kim, J.W. Monoacylglycerol O-acyltransferase 1 is regulated by peroxisome proliferator-activated receptor gamma in human hepatocytes and increases lipid accumulation (2015), Biochem. Biophys. Res. Commun., 460, 715-720.
Organisms: Homo sapiens
Protein: MOGAT1 (Q96PD6)
Substrates and products: acyl-CoA + 2-acylglycerol -> CoA + diacylglycerol
Function: evolution (three subtypes of monoacylglycerol O-acyltransferase, MGAT, enzymes, MGAT1, MGAT2, and MGAT3: in a phylogenetic tree with inferred evolutionary relationships, MGAT3 shares higher sequence homology with the diacylglycerol O-acyltransferase 2 enzyme than with MGAT1 or MGAT2, phylogenetic analysis); malfunction (the enzyme is involved in hepatic steatosis, characterized by an increase in intrahepatic triacylglycerol, is an important marker of metabolic dysfunction and is associated closely with insulin resistance and dyslipidemia. Inhibition of MGAT1 ameliorates hepatic steatosis in human liver Hep-G2 cell line, inhibition of MGAT1 by siRNA treatment efficiently ameliorates the lipid accumulation); metabolism (the enzyme is involved in triglyceride synthesis by catalyzing the formation of diacylglycerol from monoacylglycerol and fatty acyl CoAs); physiological function (monoacylglycerol O-acyltransferase 1 is regulated by peroxisome proliferator-activated receptor gamma in human hepatocytes and increases lipid accumulation)
Expression: up-regulated (isozyme MGAT1 is highly induced up to 10fold by peroxisome proliferator-activated receptor gamma, PPARgamma, overexpression in human primary hepatocytes)
Source tissue: hepatocyte (primary); liver
Variants: gene silencing of MGAT1 by siRNA
Cloning: MGAT1 gene expression analysis by real-time PCR, the MGAT1 promoter is highly regulated by PPARgamma, phylogenetic analysis
Names used: MGAT; MGAT1; monoacylglycerol O-acyltransferase; monoacylglycerol O-acyltransferase 1

Barlind, J.G.; Buckett, L.K.; Crosby, S.G.; Davidsson, O.e.; Emtenaes, H.; Ertan, A.; Jurva, U.; Lemurell, M.; Gutierrez, P.M.; Nilsson, K.; OMahony, G.; Petersson, A.U.; Redzic, A.; Wagberg, F.; Yuan, Z.Q. Identification and design of a novel series of MGAT2 inhibitors (2013), Bioorg. Med. Chem. Lett., 23, 2721-2726.
Organisms: Homo sapiens
Protein: MOGAT2 (Q3SYC2)
Inhibitors (-): 3,3-dimethyl-2,5-dioxo-N-phenyl-2,3,4,5-tetrahydro-1H-1,4-benzodiazepine-7-sulfonamide; 3-ethyl-2,5-dioxo-N-phenyl-2,3,4,5-tetrahydro-1H-1,4-benzodiazepine-7-sulfonamide; 3-ethyl-3-methyl-2,5-dioxo-N-phenyl-2,3,4,5-tetrahydro-1H-1,4-benzodiazepine-7-sulfonamide; 3-ethyl-3-methyl-2,5-dioxo-N-[4-(trifluoromethyl)phenyl]-2,3,4,5-tetrahydro-1H-1,4-benzodiazepine-7-sulfonamide; 3-ethyl-N,3-dimethyl-2,5-dioxo-N-phenyl-2,3,4,5-tetrahydro-1H-1,4-benzodiazepine-7-sulfonamide; 3-ethyl-N-(4-methoxyphenyl)-3-methyl-2,5-dioxo-2,3,4,5-tetrahydro-1H-1,4-benzodiazepine-7-sulfonamide; identification, development, and optimisation of a novel series of MGAT2 inhibitors, pIC50 values, overview; N-(2,4-difluorophenyl)-3,3-diethyl-2,5-dioxo-2,3,4,5-tetrahydro-1H-1,4-benzodiazepine-7-sulfonamide; N-(2,4-difluorophenyl)-3,3-diethyl-N-methyl-2,3,4,5-tetrahydro-1H-1,4-benzodiazepine-7-sulfonamide; N-(2,4-difluorophenyl)-3,3-diethyl-N-methyl-2-oxo-2,3,4,5-tetrahydro-1H-1,4-benzodiazepine-7-sulfonamide; N-(2,4-difluorophenyl)-3,3-diethyl-N-methyl-5-oxo-2,3,4,5-tetrahydro-1H-1,4-benzodiazepine-7-sulfonamide; N-(2,4-difluorophenyl)-3-ethyl-3-methyl-2,5-dioxo-2,3,4,5-tetrahydro-1H-1,4-benzodiazepine-7-sulfonamide; N-(2,4-difluorophenyl)-3-ethyl-N,3,4-trimethyl-2,5-dioxo-2,3,4,5-tetrahydro-1H-1,4-benzodiazepine-7-sulfonamide; N-(2,4-difluorophenyl)-3-methyl-2,5-dioxo-3-propyl-2,3,4,5-tetrahydro-1H-1,4-benzodiazepine-7-sulfonamide; N-(2-chlorophenyl)-3-ethyl-3-methyl-2,5-dioxo-2,3,4,5-tetrahydro-1H-1,4-benzodiazepine-7-sulfonamide; N-(3-chlorophenyl)-3-ethyl-3-methyl-2,5-dioxo-2,3,4,5-tetrahydro-1H-1,4-benzodiazepine-7-sulfonamide; N-(3-ethyl-3-methyl-2,5-dioxo-2,3,4,5-tetrahydro-1H-1,4-benzodiazepin-7-yl)benzenesulfonamide; N-(4-chlorophenyl)-2,5-dioxo-1,2,4,5-tetrahydrospiro[1,4-benzodiazepine-3,1'-cyclobutane]-7-sulfonamide; N-(4-chlorophenyl)-2,5-dioxo-1,2,4,5-tetrahydrospiro[1,4-benzodiazepine-3,1'-cyclopentane]-7-sulfonamide; N-(4-chlorophenyl)-3-ethyl-3-methyl-2,5-dioxo-2,3,4,5-tetrahydro-1H-1,4-benzodiazepine-7-sulfonamide; N-(4-chlorophenyl)-3-ethyl-N,1,3-trimethyl-2,5-dioxo-2,3,4,5-tetrahydro-1H-1,4-benzodiazepine-7-sulfonamide; N-(4-chlorophenyl)-N,3,3-trimethyl-5-oxo-2,3,4,5-tetrahydro-1,4-benzoxazepine-7-sulfonamide; N-(4-chlorophenyl)-N-methyl-2,5-dioxo-1,2,4,5-tetrahydrospiro[1,4-benzodiazepine-3,1'-cyclobutane]-7-carboxamide; N-benzyl-3-ethyl-3-methyl-2,5-dioxo-2,3,4,5-tetrahydro-1H-1,4-benzodiazepine-7-sulfonamide; N-cyclohexyl-3-ethyl-3-methyl-2,5-dioxo-2,3,4,5-tetrahydro-1H-1,4-benzodiazepine-7-sulfonamide; N-[4-(difluoromethoxy)phenyl]-3-ethyl-3-methyl-2,5-dioxo-2,3,4,5-tetrahydro-1H-1,4-benzodiazepine-7-sulfonamide
IC50: MGAT2 inhibitors, pIC50 values, overview
Function: physiological function (the enzyme is involved in diabetes, obesity and other diseases which together constitute the metabolic syndrome)
Localisation: microsome
Source tissue: hepatocyte; liver
Application: drug development ([acyl CoA]monoacylglycerol acyltransferase 2 (MGAT2) is of interest as a target for therapeutic treatment of diabetes, obesity and other diseases which together constitute the metabolic syndrome); pharmacology ([acyl CoA]monoacylglycerol acyltransferase 2 (MGAT2) is of interest as a target for therapeutic treatment of diabetes, obesity and other diseases which together constitute the metabolic syndrome)
Names used: Mgat2; [acyl CoA]monoacylglycerol acyltransferase 2

Jin, Y.; McFie, P.J.; Banman, S.L.; Brandt, C.; Stone, S.J. Diacylglycerol acyltransferase-2 (DGAT2) and monoacylglycerol acyltransferase-2 (MGAT2) interact to promote triacylglycerol synthesis (2014), J. Biol. Chem., 289, 28237-28248.
Organisms: Homo sapiens
Protein: MOGAT2 (Q3SYC2) (gene MOGAT)
Natural substrates and products: acyl-CoA + 2-acylglycerol -> CoA + diacylglycerol
Substrates and products: N-(7-nitro-2-1,3-benzoxadiazol-4-yl)amino-palmitoyl-CoA + 2-oleoylglycerol -> CoA + N-(7-nitro-2-1,3-benzoxadiazol-4-yl)amino-palmitoyl-diacylglycerol (fluorescent-labeled substrate)
Metals and ions: Mg2+ (required)
Function: evolution (the enzyme belongs to the evolutionarily conserved acyltransferase gene family. All DGAT2 family members, including monoacylglycerol acyltransferases (MGAT)1-3 and wax synthases 1 and 2, contain a highly conserved four amino acid sequence - histidine-proline-histidine-glycine); metabolism (the enzyme interacts with the acyl CoA:1,2-diacylglycerol acyltransferase (DGAT)-2, an endoplasmic reticulum integral membrane protein that catalyzes triacylglycerol synthesis using diacylglycerol and fatty acyl CoA as substrates. Deletion mutagenesis shows that the interaction with MGAT2 is dependent on the two transmembrane domains of DGAT2. The interaction of the enzyme and DGAT2 serves to channel lipid substrates efficiently for triacylglycerol biosynthesis); physiological function (in the intestine, the majority of diacylglycerol is produced by the MGAT pathway via monoacylglycerol acyltransferase-2, MGAT2, which catalyzes the synthesis of diacylglycerol in an acyl CoA-dependent manner using 2-monoacylglycerol as an acyl acceptor. Co-expression of acyl CoA:1,2-diacylglycerol acyltransferase, DGAT2, and monoacylglycerol acyltransferase MGAT2 stimulates triacylglycerol storage)
Localisation: endoplasmic reticulum membrane
Source tissue: intestine
Subunits: homodimer (2 * 38000, about, SDS-PAGE)
Molecular weight: 38000 Da (2 * 38000, about, SDS-PAGE); 80000 Da (the enzyme exists as both a homodimer and homotetramer, cross-linking); 160000 Da (the enzyme exists as both a homodimer and homotetramer, cross-linking)
pH optimum: 7.5 (assay at)
Temperature optimum: 37 °C (assay at)
Cloning: gene MOGAT, co-expression of enzyme MGAT2 and acyl CoA:1,2-diacylglycerol acyltransferase, DGAT2, in HEK-293T and in COS-7 cells and co-localization in the endoplasmic reticulum and on lipid droplets
Names used: Mgat2; monoacylglycerol acyltransferase-2

Gao, Y.; Nelson, D.W.; Banh, T.; Yen, M.I.; Yen, C.L. Intestine-specific expression of MOGAT2 partially restores metabolic efficiency in Mogat2-deficient mice (2013), J. Lipid Res., 54, 1644-1652.
Organisms: Homo sapiens, Mus musculus, Mus musculus C57/BL6J
Protein: MOGAT2 (Q3SYC2) (gene MOGAT) [Homo sapiens]; Mogat2 (Q80W94) (gene Mogat2) [Mus musculus, Mus musculus C57/BL6J]
Natural substrates and products: acyl-CoA + 2-acylglycerol -> CoA + diacylglycerol [Homo sapiens, Mus musculus, Mus musculus C57/BL6J]
Function: malfunction (mice lacking the gene Mogat2 , which codes for an MGAT highly expressed in the small intestine, are resistant to obesity and other metabolic disorders induced by high-fat feeding. The Mogat2-deficient mice absorb normal amounts of dietary fat but exhibit a reduced rate of fat absorption, increased energy expenditure, decreased respiratory exchange ratio, and impaired metabolic efficiency. Recombinant expression of the human gene MOGAT2, encoding the enzyme, in the intestine increases intestinal MGAT activity, restores fat absorption rate, partially corrects energy expenditure, and promotes weight gain upon high-fat feeding. The changes in respiratory exchange ratio are not reverted, and the recoveries in metabolic efficiency and weight gain are incomplete) [Mus musculus]; physiological function (acyl CoA:monoacylglycerol acyltransferase (MGAT) catalyzes the resynthesis of triacylglycerol, a crucial step in the absorption of dietary fat. MGAT2 in the intestine plays an indispensable role in enhancing metabolic efficiency, in other tissues it may contribute to the regulation of energy metabolism) [Homo sapiens, Mus musculus]
Source tissue: intestine [Homo sapiens, Mus musculus]
Variants: expression of human MGAT2 in the intestine of Mogat2-/- mice promotes the uptake and esterification of monoaclglycerol, and partially restores metabolic efficiency in diet-induced weight gain [Mus musculus]; mice lacking the gene Mogat2 , which codes for an MGAT highly expressed in the small intestine, are resistant to obesity and other metabolic disorders induced by high-fat feeding. The Mogat2-deficient mice absorb normal amounts of dietary fat but exhibit a reduced rate of fat absorption, increased energy expenditure, decreased respiratory exchange ratio, and impaired metabolic efficiency. Recombinant expression of the human gene MOGAT2, encoding the enzyme, in the intestine increases intestinal MGAT activity, restores fat absorption rate, partially corrects energy expenditure, and promotes weight gain upon high-fat feeding. The changes in respiratory exchange ratio are not reverted, and the recoveries in metabolic efficiency and weight gain are incomplete [Homo sapiens]
Cloning: gene MOGAT, expression analysis, recombinant expression in enzyme-deficient mice [Homo sapiens]; gene Mogat2, expression analysis, comparison of the relative expression levels of human MGAT2 in the transgenic mice to those of endogenous mouse MGAT2 in the wild-type mice [Mus musculus]
Names used: acyl CoA:monoacylglycerol acyltransferase [Homo sapiens]; Mgat2 [Homo sapiens]

Qi, J.; Lang, W.; Connelly, M.A.; Du, F.; Liang, Y.; Caldwell, G.W.; Martin, T.; Hansen, M.K.; Kuo, G.H.; Gaul, M.D.; Pocai, A.; Lee, S. Metabolic tracing of monoacylglycerol acyltransferase-2 activity in vitro and in vivo (2017), Anal. Biochem., 524, 68-75 .
Organisms: Homo sapiens
Protein: MOGAT2 (Q3SYC2)
Substrates and products: acyl-CoA + 2-oleoylglycerol -> CoA + 1-acyl-2-oleoylglycerol (deuterated substrate 2-oleoylglycerol-d5)
Inhibitors (-): 2-(benzylsulfanyl)-6-[6-[4-(4-fluorophenyl)piperazin-1-yl]pyrimidin-4-yl]-3-phenyl-3,4,5,6,7,8-hexahydropyrido[4,3-d]pyrimidine (blocks MGAT2-mediated activity in vitro and in vivo)
IC50: 0.000075 mM for 2-(benzylsulfanyl)-6-[6-[4-(4-fluorophenyl)piperazin-1-yl]pyrimidin-4-yl]-3-phenyl-3,4,5,6,7,8-hexahydropyrido[4,3-d]pyrimidine (pH not specified in the publication, temperature not specified in the publication)
Cloning: expression in HEK-293 cell
Application: analysis (development of LC/ESI/MS/MS-based fat absorption assay using 1-oleoyl-glycerol-d5 and U13C-triglyceride to assess the ability of MGAT2 inhibitors to inhibit fat absorption in CD1 mice by a meal tolerance test)

McFie, P.J.; Izzard, S.; Vu, H.; Jin, Y.; Beauchamp, E.; Berthiaume, L.G.; Stone, S.J. Membrane topology of human monoacylglycerol acyltransferase-2 and identification of regions important for its localization to the endoplasmic reticulum (2016), Biochim. Biophys. Acta, 1861, 1192-1204 .
Organisms: Homo sapiens
Protein: MOGAT2 (Q3SYC2)
Substrates and products: [N-[(7-nitro-2-1,3-benzoxadiazol-4-yl)-methyl]amino]palmitoyl-CoA + 2-oleoylglycerol -> CoA + 1-[N-[(7-nitro-2-1,3-benzoxadiazol-4-yl)-methyl]amino]palmitoyl-2-oleoylglycerol
Inhibitors (-): 5,5'-dithiobis-(2-nitrobenzoic acid); N-ethylmaleimide
Localisation: endoplasmic reticulum (integral membrane protein, the C-terminus is exposed to the cytosol, while the N-terminus is partially buried in the ER membrane. Domains that are important for catalysis face the cytosol. Both transmembrane domains of MGAT2 are important for its ER localization, and MGAT2 is present in mitochondrial-associated membranes)
Variants: C122A (about 20-30% of wild-type activity); C313A (about 20-30% of wild-type activity); C334A (located at the extreme C-terminus, about 200% of wild-type activity); C34A (about 20-30% of wild-type activity); DELTAC76 (about 20-30% of wild-type activity); a mutant lacking all five cysteine residues is devoid of monoacylglycerol acyltransferase activity
Cloning: expression in HEK-293T cell

Lee, Y.J.; Kim, J.W. Monoacylglycerol O-acyltransferase 1 (MGAT1) localizes to the ER and lipid droplets promoting triacylglycerol synthesis (2017), BMB Rep., 50, 367-372 .
Organisms: Mus musculus
Protein: Mogat1 (Q91ZV4)
Function: physiological function (MGAT1 interacts with DGAT2, which serves to synergistically increase the TAG biosynthesis and lipid droplet expansion, leading to enhancement of lipid accumulation in the liver and fat)
Localisation: endoplasmic reticulum (MGAT1 localizes to the endoplasmic reticulum under normal conditions, and colocalizes to lipid droplets under conditions of enriching fatty acids, contributing to TAG synthesis and LD expansion); lipid droplet (MGAT1 localizes to the endoplasmic reticulum under normal conditions, and colocalizes to lipid droplets under conditions of enriching fatty acids, contributing to TAG synthesis and LD expansion); membrane (for the enzyme activity, both the N-terminal transmembrane domain and catalytic HPHG motif are required. The transmembrane domain consists of two hydrophobic regions in the N-terminus, the consensus sequence FLXLXXXn, a putative neutral lipid-binding domain, exists in the first transmembrane domain)
Variants: mutant FL-DELTA1-160, with both transmembrane regions deleted, displays relocation in the cytosol. Mutant FL-DELTA161-335, which contains the N-terminus and the two transmembrane domains, exists in the membrane fraction
Names used: MGAT1

Adachi, R.; Ishii, T.; Ogawa, K.; Matsumoto, S.; Satou, T.; Sakamoto, J.; Sato, K.; Kawamoto, T. Pharmacological characterization of a series of aryl-sulfonamide derivatives that potently and selectively inhibit monoacylglycerol acyltransferase 2 (2016), Eur. J. Pharmacol., 791, 569-577 .
Organisms: Homo sapiens, Mus musculus
Protein: MOGAT2 (Q3SYC2) [Homo sapiens]; Mogat2 (Q80W94) [Mus musculus]
Substrates and products: oleoyl-CoA + 2-oleoylglycerol -> CoA + 1,2-dioleoylglycerol [Homo sapiens, Mus musculus]
Inhibitors (-): 1-(2,2,3,3,3-pentafluoropropyl)piperidin-4-yl 5-[(2,4-difluorophenyl)sulfamoyl]-7-(2-oxoimidazolidin-1-yl)-2,3-dihydro-1H-indole-1-carboxylate (ex hibits more than 100fold selectivity over human MGAT3, human DGAT1, and human DGAT2) [Homo sapiens]; 1-(2,2,3,3,3-pentafluoropropyl)piperidin-4-yl 5-[(2,4-difluorophenyl)sulfamoyl]-7-(2-oxoimidazolidin-1-yl)-2,3-dihydro-1H-indole-1-carboxylate [Mus musculus]; 1-([1,1'-biphenyl]-4-yl)-N-(2,4-difluorophenyl)-7-(2-oxopyrrolidin-1-yl)-2,3-dihydro-1H-indole-5-sulfonamide (ex hibits more than 100fold selectivity over human MGAT3, human DGAT1, and human DGAT2) [Homo sapiens]; 1-([1,1'-biphenyl]-4-yl)-N-(2,4-difluorophenyl)-7-(2-oxopyrrolidin-1-yl)-2,3-dihydro-1H-indole-5-sulfonamide [Mus musculus]; 2-[5-[(2,4-difluorophenyl)sulfamoyl]-7-(2-oxopyrrolidin-1-yl)-2,3-dihydro-1H-indol-1-yl]-N-(2,2,3,3,3-pentafluoropropyl)pyrimidine-5-carboxamide (ex hibits more than 100fold selectivity over human MGAT3, human DGAT1, and human DGAT2) [Homo sapiens]; 2-[5-[(2,4-difluorophenyl)sulfamoyl]-7-(2-oxopyrrolidin-1-yl)-2,3-dihydro-1H-indol-1-yl]-N-(2,2,3,3,3-pentafluoropropyl)pyrimidine-5-carboxamide [Mus musculus]; benzyl 2-[5-[(2,4-difluorophenyl)sulfamoyl]-7-(5-oxopyrazolidin-1-yl)-2,3-dihydro-1H-indol-1-yl]pyrimidine-5-carboxylate (ex hibits more than 100fold selectivity over human MGAT3, human DGAT1, and human DGAT2) [Homo sapiens]; benzyl 2-[5-[(2,4-difluorophenyl)sulfamoyl]-7-(5-oxopyrazolidin-1-yl)-2,3-dihydro-1H-indol-1-yl]pyrimidine-5-carboxylate [Mus musculus]; N-(2,4-difluorophenyl)-7-(2-oxopyrrolidin-1-yl)-1-phenyl-2,3-dihydro-1H-indole-5-sulfonamide (ex hibits more than 100fold selectivity over human MGAT3, human DGAT1, and human DGAT2) [Homo sapiens]; N-(2,4-difluorophenyl)-7-(2-oxopyrrolidin-1-yl)-1-phenyl-2,3-dihydro-1H-indole-5-sulfonamide [Mus musculus]
IC50: 0.0000006 mM for N-(2,4-difluorophenyl)-7-(2-oxopyrrolidin-1-yl)-1-phenyl-2,3-dihydro-1H-indole-5-sulfonamide (pH 7.4, 23°C) [Mus musculus]; 0.0000011 mM for benzyl 2-[5-[(2,4-difluorophenyl)sulfamoyl]-7-(5-oxopyrazolidin-1-yl)-2,3-dihydro-1H-indol-1-yl]pyrimidine-5-carboxylate (pH 7.4, 23°C) [Mus musculus]; 0.0000014 mM for 1-([1,1'-biphenyl]-4-yl)-N-(2,4-difluorophenyl)-7-(2-oxopyrrolidin-1-yl)-2,3-dihydro-1H-indole-5-sulfonamide (pH 7.4, 23°C) [Homo sapiens]; 0.0000016 mM for 1-([1,1'-biphenyl]-4-yl)-N-(2,4-difluorophenyl)-7-(2-oxopyrrolidin-1-yl)-2,3-dihydro-1H-indole-5-sulfonamide (pH 7.4, 23°C) [Mus musculus]; 0.0000019 mM for 2-[5-[(2,4-difluorophenyl)sulfamoyl]-7-(2-oxopyrrolidin-1-yl)-2,3-dihydro-1H-indol-1-yl]-N-(2,2,3,3,3-pentafluoropropyl)pyrimidine-5-carboxamide (pH 7.4, 23°C) [Mus musculus]; 0.0000032 mM for N-(2,4-difluorophenyl)-7-(2-oxopyrrolidin-1-yl)-1-phenyl-2,3-dihydro-1H-indole-5-sulfonamide (pH 7.4, 23°C) [Homo sapiens]; 0.0000034 mM for benzyl 2-[5-[(2,4-difluorophenyl)sulfamoyl]-7-(5-oxopyrazolidin-1-yl)-2,3-dihydro-1H-indol-1-yl]pyrimidine-5-carboxylate (pH 7.4, 23°C) [Homo sapiens]; 0.0000038 mM for 1-(2,2,3,3,3-pentafluoropropyl)piperidin-4-yl 5-[(2,4-difluorophenyl)sulfamoyl]-7-(2-oxoimidazolidin-1-yl)-2,3-dihydro-1H-indole-1-carboxylate (pH 7.4, 23°C) [Mus musculus]; 0.0000051 mM for 2-[5-[(2,4-difluorophenyl)sulfamoyl]-7-(2-oxopyrrolidin-1-yl)-2,3-dihydro-1H-indol-1-yl]-N-(2,2,3,3,3-pentafluoropropyl)pyrimidine-5-carboxamide (pH 7.4, 23°C) [Homo sapiens]; 0.0000067 mM for 1-(2,2,3,3,3-pentafluoropropyl)piperidin-4-yl 5-[(2,4-difluorophenyl)sulfamoyl]-7-(2-oxoimidazolidin-1-yl)-2,3-dihydro-1H-indole-1-carboxylate (pH 7.4, 23°C) [Homo sapiens]
Source tissue: intestine [Homo sapiens, Mus musculus]